CD244 (CD244 molecule, natural killer cell receptor 2B4)
Signalling relations curated in SPIKE. Organism: Homo sapiens.

- Interacts with: CD48 [PMID 18296487]; SH2D1A (IP) [PMID 16983070]; ARHGEF7 (IP) [PMID 16983070]